MNXR150358: dihomomethionine:2-oxo-acid aminotransferase

Reaction: 2-Oxo-6-methylthiohexanoic acid + an L-alpha-amino acid = 2-Oxo acid + L-dihomomethionine
Not balanced or not checked.
EC numbers: 2.6.1.-

The same reaction in each source database:
- ModelSEED rxn14384 (dihomomethionine:2-oxo-acid aminotransferase; R08626): L-Amino acid + 2-Oxo-6-methylthiohexanoic acid = 2-Oxo acid + Dihomomethionine
